Left side:
- 3-oxoheptanoyl-[ACP]: GENERIC:9943; reactive part O-(S-3-oxoheptanoylpantetheine-4'-phosphoryl)-L-serine residue (CHEBI:78824)
- NADPH [NADPH(4−)]: CHEBI:57783; formula C21H26N7O17P3, charge -4; SMILES NC(=O)C1=CN([C@@H]2O[C@H](COP(=O)([O-])OP(=O)([O-])OC[C@H]3O[C@@H](n4cnc5c(N)ncnc54)[C@H](OP(=O)([O-])[O-])[C@@H]3O)[C@@H](O)[C@H]2O)C=CC1
- H(+) [hydron]: CHEBI:15378; formula H, charge 1; SMILES [H+]
Right side:
- (3R)-hydroxyheptanoyl-[ACP]: GENERIC:14092; reactive part O-(S-3R-hydroxyheptanoylpantetheine-4'-phosphoryl)-L-serine residue (CHEBI:78987)
- NADP(+) [NADP(3−)]: CHEBI:58349; formula C21H25N7O17P3, charge -3; SMILES NC(=O)c1ccc[n+]([C@@H]2O[C@H](COP(=O)([O-])OP(=O)([O-])OC[C@H]3O[C@@H](n4cnc5c(N)ncnc54)[C@H](OP(=O)([O-])[O-])[C@@H]3O)[C@@H](O)[C@H]2O)c1
Reaction SMILES (left to right): *N[C@@H](COP(=O)([O-])OCC(C)(C)[C@@H](O)C(=O)NCCC(=O)NCCSC(=O)CC(=O)CCCC)C(*)=O.NC(=O)C1=CN([C@@H]2O[C@H](COP(=O)([O-])OP(=O)([O-])OC[C@H]3O[C@@H](N4C=NC5=C4N=CN=C5N)[C@H](OP(=O)([O-])[O-])[C@@H]3O)[C@@H](O)[C@H]2O)C=CC1.[H+]>>*N[C@@H](COP(=O)([O-])OCC(C)(C)[C@@H](O)C(=O)NCCC(=O)NCCSC(=O)C[C@H](O)CCCC)C(*)=O.NC(=O)C1=CC=C[N+]([C@@H]2O[C@H](COP(=O)([O-])OP(=O)([O-])OC[C@H]3O[C@@H](N4C=NC5=C4N=CN=C5N)[C@H](OP(=O)([O-])[O-])[C@@H]3O)[C@@H](O)[C@H]2O)=C1
Status: approved, chemically balanced.

Enzymes curated in Swiss-Prot (1 proteins, 1 organisms):
- Escherichia coli (strain K12): fabG, 3-oxoacyl-[acyl-carrier-protein] reductase FabG (P0AEK2; physiological direction left-to-right; experimental; PMID:10629181)

Literature: PMID:30327559, PMID:10629181, PMID:13715907, PMID:26571352

These participants make up RHEA:55104: 3-oxoheptanoyl-[ACP] + NADPH + H(+) = (3R)-hydroxyheptanoyl-[ACP] + NADP(+)
